# Disc1 (disrupted in schizophrenia 1)

Organism: Mus musculus
Source: PhosphoSitePlus regulatory sites

Modified sites with a known effect (2):
- K640 sumoylation: SRRLGIVkEDHLRCR | function: intracellular localization | process: cell growth, induced | PMID 27525255
- S710 phosphorylation: QLQEAGSsPHAEDEE | function: molecular association, regulation; intracellular localization | process: cell motility, induced; signaling pathway regulation | protein binding: BBS1 (induced); BBS4 (induced); GSK3B (disrupted) | PMID 21471969

Protein type: Cell development/differentiation; Motility/polarity/chemotaxis
UniProt: Q811T9
